Organism: Arabidopsis thaliana
Source: AraCyc 15.0

Steps:
1. H2O + L-glutamine + L-aspartate + ATP => H+ + L-glutamate + L-asparagine + diphosphate + AMP (EC 6.3.5.4)
   enzyme: asparagine synthase (glutamine-hydrolyzing), encoded by ASN1 (AT3G47340.1); evidence: experimental, PMID 9881155
   enzyme: asparagine synthase (glutamine-hydrolyzing), encoded by ASN2 (AT5G65010.2), ASN3 (AT5G10240.1); evidence: computational, experimental, PMID 9881155
   enzyme: asparagine synthase (glutamine-hydrolysing), encoded by AT2G03667.1; evidence: computational

Genes (4): ASN1, ASN2, ASN3, AT2G03667

This is the pathway L-asparagine biosynthesis I

Identifier: ASPARAGINE-BIOSYNTHESIS
Pathway class: L-asparagine Biosynthesis
Part of: superpathway of L-asparagine biosynthesis; superpathway of aspartate and asparagine biosynthesis
Evidence: experimental
References: PMID 12068109, 16623902, 9881155

Summary:
In addition to being a building blocks for protein synthesis, asparagine, along with glutamate, glutamine, and aspartate, are used to transport nitrogen throughout the plant, and they represent 70% total free amino acids in Arabidopsis. Nitrogen is first assimilated from the soil into glutamine and glutamate via glutamine synthetase and glutamate synthase, and later into aspartate and asparagine via aspartate aminotransferase and asparagine synthetase. 

There are six genes in Arabidopsis that encode aspartate aminotransferase, two for the cytosolic isoform (ASP2 and ASP4), two (ASP5 and AtAAT) for the chloroplast, one (ASP1) for mitochondrial, and one (ASP3) for peroxisomal. ASP2 encodes the major cytosolic isoform. It is responsible for synthesizing the bulk of aspartate in the light, which supplies the precursor for asparagine synthesis in the dark[PMID 12068109]. The chloroplast, mitochondrial and peroxisomal isoforms, along with malate dehydrogenase, are predicted to be involved in shuttling reducing powers (NADH) between subcellular compartments via the malate-aspartate shuttle[PMID 16623902]. 

There are three genes in Arabidopsis encoding asparagine synthetase. ASN1 and ASN2 are the predominantly expressed genes, and they are mainly detected in the shoots. ASN1 is indicated to be involved in asparagine synthesis in the dark, for nitrogen storage and transport. ASN2 is predicted to be involved in asparagine synthesis in the light, for protein biosynthesis, or for ammonia detoxification under ammonia rich conditions[PMID 9881155].
